Kcnj8 mouse PMID:29540778
GO-CAM causal activity model. Organism: Mus musculus.

Activities:
1. activity of Kcnj8 [mutant phenotype: PMID 29540778]
   occurs in: microglial cell [PMID 29540778]
   is causally upstream of or within establishment of cell polarity [mutant phenotype: PMID 29540778]
2. activity of Kcnj8 [mutant phenotype: PMID 29540778]
   occurs in: dopaminergic neuron [PMID 29540778]
   is causally upstream of or within neuron apoptotic process [mutant phenotype: PMID 29540778]
3. activity of Kcnj8 [mutant phenotype: PMID 29540778]
   is causally upstream of or within inflammatory response [mutant phenotype: PMID 29540778]
4. activity of Kcnj8 [mutant phenotype: PMID 29540778]
   is causally upstream of or within microglial cell activation [mutant phenotype: PMID 29540778]
5. activity of Kcnj8 [mutant phenotype: PMID 29540778]
   is causally upstream of or within p38MAPK cascade [mutant phenotype: PMID 29540778]
6. activity of Kcnj8 [mutant phenotype: PMID 29540778]
   is causally upstream of or within gene expression [mutant phenotype: PMID 29540778]
Other statements:
- Kcnj8
- establishment of cell polarity
- microglial cell
- molecular_function

Gene products: Kcnj8